Possible Homo sapiens genes, matched automatically to the figure's text: CD4, TLR2, IL23R

Caption: The regulation of the microbiota in adaptive immunity. Bacteroides fragilis stimulates TLR2 on CD4+ T cells by producing polysaccharide A (PSA), thereby enhancing the expression of Forkhead Box P3 (Foxp3), IL-10, and TGF-β. Butyrate activates Foxp3 via a G protein-coupled receptor (GPCR), induces differentiation of Tregs, and inhibits anti-tumor immune responses. Butyrate also indirectly promotes Treg differentiation by inducing IECs to secrete TGF-β. High concentrations of TGF-β inhibit the expression of IL-23R and promote the differentiation of Tregs. TGF-β also induces RORγt to be expressed together with Foxp3 in CD4+ T cells, which in turn inhibits RORγt, leading to differentiation of Tregs. Microbial metabolites SCFA and PSA can promote the proliferation of induced regulatory T cells (iTregs); however, too many iTregs infiltrating tumor tissue will weaken cancer immunity. PD-L1 can also promote the conversion of Tregs to iTregs by increasing the expression of Foxp3 and PTEN, or by inhibiting the Akt/mTOR pathway
Paper: Intestinal microbiota: a new force in cancer immunotherapy. Zhujiang Dai, et al. Cell Commun Signal. 2020;18:90. PMC7288675, F2
Pathway figure: Regulation of the microbiota in adaptive immunity
